Organism: Homo sapiens

Receptors in cell-cell communication lists:
1. CEACAM5 (Cell adhesion molecule CEACAM5): listed by CellChatDB (via LIANA), CellChatDB v2, Cellinker (via LIANA); most lists have ligand and receptor the other way round; CEACAM signalling; cell-cell contact; PMID 24104458
2. HLA-A (HLA class I histocompatibility antigen, A alpha chain): listed by ConnectomeDB2025; most lists have ligand and receptor the other way round; PMID 8320133

Ligand: CD8A
Protein name: T-cell surface glycoprotein CD8 alpha chain